2-({5-cyano-7-[(1S,2S,3R,4R)-2,3-dihydroxy-4-[(phosphonatooxy)methyl]cyclopentyl]-3H,4H-pyrrolo[2,3-d]pyrimidin-4-yl}amino)butanedioate (cpd23737) in ModelSEED biochemistry

formula C16H14N5O11P, charge -4, mass 487.0; SMILES N#Cc1cn([C@H]2O[C@H](COP(=O)([O-])[O-])[C@@H](O)[C@H]2O)c2ncnc(NC(CC(=O)[O-])C(=O)[O-])c12; InChIKey MQSLUNXYBIVDLF-NRRWQYMBSA-J

Synonyms: succinylo-toyocamycin phosphate

MetaCyc CPD-13099

Formed in:
- GTP + L-Aspartate + [(1R,2R,3S,4S)-4-{5-cyano-4-oxo-3H-pyrrolo[2,3-d]pyrimidin-7-yl}-2,3-dihydroxycyclopentyl]methyl phosphate <=> Phosphate + GDP + H+ + 2-({5-cyano-7-[(1S,2S,3R,4R)-2,3-dihydroxy-4-[(phosphonatooxy)methyl]cyclopentyl]-3H,4H-pyrrolo[2,3-d]pyrimidin-4-yl}amino)butanedioate (rxn22470, EC 6.3.4.-)
Consumed in:
- 2-({5-cyano-7-[(1S,2S,3R,4R)-2,3-dihydroxy-4-[(phosphonatooxy)methyl]cyclopentyl]-3H,4H-pyrrolo[2,3-d]pyrimidin-4-yl}amino)butanedioate <=> Fumarate + toyocamycin phosphate (rxn22471, EC 4.3.2.-)